RPL19: innate immunity interactions
Curated in InnateDB. Organism: Homo sapiens.

- RNF2 (RING1B) physically associates with RPL19 (physical association). anti bait coimmunoprecipitation, epithelial cell, prostate gland, PMID 24457600